Curated chemical-gene interactions, Comparative Toxicogenomics Database
Organism: Homo sapiens

The compound results in decreased activity of protein:
- CYP1A1, CYP1B1 (PMID 33814510)
- ABCB4 (PMID 28437613)

Compound: ebrotidine (MeSH C075156)
